Pathway figure: Mechanisms by which SND1 promotes oncogenesis
Paper: The multifaceted oncogene SND1 in cancer: focus on hepatocellular carcinoma. Saranya Chidambaranathan-Reghupaty, et al. Hepatoma Res. ;4:32. PMC7117101, Figure 2
Candidate Homo sapiens genes, from OCR of the figure and alias matching: SND1, CD4, SPRY2, PTEN, TGFBR2, CCND1, CDK2, E2F1, E2F2, E11S, ELL

Caption: Mechanisms by which SND1 promotes oncogenesis. Downstream molecules that are upregulated, downregulated or degraded due to over expression of SND1 causing a variety of functions to go into disarray leading to tumorigenesis. Each color represents the specific cancer in which the mechanism has been studied. In prostate cancer regulation of spliceosome assembly by SND1 results in the production of an oncogenic variant of CD44 that promotes proliferation, motility and invasion. Tumor suppressor mRNAs that are targets of oncogenic miRNAs are degraded when SND1 over expression confers increased RISC activity in human HCC cells. SND1 increases AT1R mRNA stability, causing an increase in AT1R levels resulting in activation of ERK and TGFβ signaling pathway, promoting EMT and migration and invasion by human HCC cells. SND1 mediates endonucleolytic decay of tumor suppressor miRNAs in HEK293T cells promoting upregulation of oncogenic proteins. In breast cancer cells, SND1 promotes expression of the E3 ubiquitin ligase Smurf1, leading to RhoA ubiquitination and degradation, disrupting F-actin cytoskeletal organization, increasing cell migration and invasion, and promoting metastasis. SND1: staphylococcal nuclease and tudor domain containing 1; HCC: hepatocellular carcinoma
